# PKT2, 3-keto-acyl-CoA thiolase 2 (Arabidopsis thaliana)

Lipid-related gene in the LIPID MAPS Proteome Database (LMP009712). Gene ID 834946. UniProt Q570C8.

Synonyms: 3-KETO-ACYL-COA THIOLASE; 3-KETO-ACYL-COENZYME A THIOLASE 5; K24G6.22; K24G6_22; KAT5; peroxisomal 3-keto-acyl-CoA thiolase 2; PEROXISOMAL 3-KETO-ACYL-COA THIOLASE 2; PEROXISOMAL-3-KETO-ACYL-COA THIOLASE 1; PKT1; PKT2
Alternate names: 3-keto-acyl-CoA thiolase 2
EC Number: 2.3.1.16
Catalytic Activity: Acyl-CoA + acetyl-CoA = CoA + 3-oxoacyl-CoA.
Function: Probably involved in long chain fatty-acid beta- oxidation prior to gluconeogenesis during germination and subsequent seedling growth. Involved in systemic jasmonic acid (JA) biosynthesis after wounding and may be during senescence. {ECO:0000269 PubMed:11696182, ECO:0000269 PubMed:15141068}.
Induction: Induced by jasmonic acid (JA) and systemically by wounding. Slightly induced by dehydration. {ECO:0000269 PubMed:15141068}.
Pathway: Lipid metabolism; fatty acid metabolism.
Similarity: Belongs to the thiolase family. {ECO:0000305}.
Subcellular Location: Peroxisome {ECO:0000305}.
Subunit: Homodimer. {ECO:0000250}.
Tissue Specificity: Expressed in seedlings and wounded leaves. {ECO:0000269 PubMed:11696182, ECO:0000269 PubMed:15141068}.
KEGG pathways: Biosynthesis of unsaturated fatty acids; Peroxisome
GO function: acetyl-CoA C-acyltransferase activity (IEA)
GO process: oxylipin biosynthetic process (IEA)
GO component: peroxisome (IDA)
Domains: Thiolase; Thiolase, C-terminal; Thiolase, N-terminal; Thiolase, active site; Thiolase, acyl-enzyme intermediate active site; Thiolase, conserved site; Thiolase-like; Thiolase-like, subgroup